MNXR164281: reaction in the MetaNetX namespace

Reaction: a [corrinoid adenosyltransferase] (MNXM1089719) + Cob(II)yrinate diamide (MNXM741311) = cob(II)yrinate a,c-diamide-[corrinoid adenosyltranferase] (MNXM743832)
Not balanced or not checked.

The same reaction in each source database:
- MetaCyc RXN-19344: cob(II)yrinate a,c-diamide + a [corrinoid adenosyltransferase] => cob(II)yrinate a,c-diamide-[corrinoid adenosyltranferase]
